EC 1.2.1.30: carboxylate reductase (NADP+) (BRENDA) (part 2 of 5)
Function in Neurospora crassa: evolution (analysis of highly conserved signature sequences of CARs, overview) [Stolterfoht 2018]; malfunction (replacement of His237, Glu433, Ser595, Tyr844, and Lys848 by Ala abolishes CAR activity) [Stolterfoht 2018]; structure homology modeling [Stolterfoht 2018]; evolution (Aerobic bacteria and fungi typically express ATP- and NADPH-dependent enzymes, which were initially named aryl-aldehyde dehydrogenases (NADP+), but are meanwhile also mostly referred to as carboxylate reductases (CARs). These enzymes are classified as the EC 1.2.1.30 family. CAR sequences of the EC 1.2.1.30 family fall into four distinct subgroups) [BRENDA reference 763290]; analysis of A-T-R domain architecture with relaxed substrate specificity, structure-function-relationship and potential as biocatalysts for organic synthesis, respectively. Identification of key residues for CAR activity [BRENDA reference 763290]; physiological function (the phosphopantetheinyl-binding domain is recognized by a phosphopantetheinyl transferase enzyme, which attaches a phosphopantetheinyl residue to a conserved serine. Only upon this post-translational modification, the enzymes become active and are able to engage in the catalytic cycle) [BRENDA reference 763290]; physiological function (carboxylic acid reductases (CARs) are valuable biocatalysts due to their ability to reduce a broad range of carboxylate substrates into the corresponding aldehyde products. CARs are multi-domain enzymes with separate catalytic domains for the adenylation and the subsequent reduction of substrates. Inter-domain dynamics are crucial for the catalytic activities of CARs) [Kramer 2019]; evolution (CAR phylogenetic analysis and tree) [Butler 2020]; structure-function analysis and structure comparisons [Butler 2020]; physiological function (CARs, or aryl-aldehyde oxidoreductases, are Mg2+-dependent multi-domain enzymes that irreversibly catalyze the reduction of carboxylic acids to aldehydes at the cost of one ATP and one NADPH. CARs have a broad substrate scope, encompassing a wide range of aromatic and aliphatic carboxylic acids) [Butler 2020]
Source tissue in Neurospora crassa: mycelium [Gross 1972, Gross 1971, Gross 1969, Gross 1968]
Post-translational modification in Neurospora crassa: side-chain modification (The phosphopantetheinyl-binding domain is recognized by a phosphopantetheinyl transferase enzyme, which attaches a phosphopantetheinyl residue to a conserved serine. Only upon this post-translational modification, the enzymes become active and are able to engage in the catalytic cycle) [BRENDA reference 763290]; phosphopantetheinylation (posttranslational phosphopantetheinylation of a serine group in the recombinant CAR that is necessary for activity) [Butler 2020]
Variants in Neurospora crassa: A922G (site-directed mutagenesis, the enzyme shows reduced activity compared to wild-type) [Stolterfoht 2018]; E337A (site-directed mutagenesis, inactive mutant) [Stolterfoht 2018]; E433A (site-directed mutagenesis, inactive mutant) [Stolterfoht 2018]; E441A (site-directed mutagenesis, the enzyme shows altered substrate specificity compared to wild-type) [Stolterfoht 2018]; F787A (site-directed mutagenesis, the enzyme shows reduced activity compared to wild-type) [Stolterfoht 2018]; G457A (site-directed mutagenesis, the enzyme shows altered substrate specificity compared to wild-type) [Stolterfoht 2018]; G592A (site-directed mutagenesis, the enzyme shows reduced activity compared to wild-type) [Stolterfoht 2018]; G691A (site-directed mutagenesis, the enzyme shows reduced activity compared to wild-type) [Stolterfoht 2018]; G694A (site-directed mutagenesis, the enzyme shows reduced activity compared to wild-type) [Stolterfoht 2018]; G697A (site-directed mutagenesis, the enzyme shows reduced activity compared to wild-type) [Stolterfoht 2018]; G755A (site-directed mutagenesis, the mutant has activity similar to wild-type) [Stolterfoht 2018]; G843A (site-directed mutagenesis, the enzyme shows reduced activity compared to wild-type) [Stolterfoht 2018]; G882A (site-directed mutagenesis, the enzyme shows reduced activity compared to wild-type) [Stolterfoht 2018]; H237A (site-directed mutagenesis, inactive mutant) [Stolterfoht 2018]; K848A (site-directed mutagenesis, inactive mutant) [Stolterfoht 2018, BRENDA reference 763290]; the replacement of Gly184, Arg870, and Trp978 by alanine does not result in soluble expression. Pro904 is located close to Trp978, and its substitution by Ala yields significantly less soluble protein. Replacement of His237, Glu433, Ser595, Tyr844, and Lys848 by Ala abolishes CAR activity. Substitutions with alanine (P189A, P234A, P285A, E441A, and G457A) enhanced the specific activity toward hexanoic acid compared to the wild-type [Stolterfoht 2018]; N885A (site-directed mutagenesis, the enzyme shows reduced activity compared to wild-type) [Stolterfoht 2018]; P198A (site-directed mutagenesis, the enzyme shows altered substrate specificity compared to wild-type) [Stolterfoht 2018]; P234A (site-directed mutagenesis, the enzyme shows altered substrate specificity compared to wild-type) [Stolterfoht 2018]; P285A (site-directed mutagenesis, the enzyme shows altered substrate specificity compared to wild-type) [Stolterfoht 2018]
Variants in Neurospora crassa: P904A (site-directed mutagenesis, the enzyme shows reduced activity compared to wild-type) [Stolterfoht 2018]; S595A (site-directed mutagenesis, inactive mutant) [Stolterfoht 2018]; Y542A (site-directed mutagenesis, the enzyme shows reduced activity compared to wild-type) [Stolterfoht 2018]; Y844A (site-directed mutagenesis, inactive mutant) [Stolterfoht 2018, BRENDA reference 763290]; E337A (site-directed mutagenesis, mutant shows decreased activity compared to wild-type) [BRENDA reference 763290]; E433A (site-directed mutagenesis, mutant shows decreased activity compared to wild-type) [BRENDA reference 763290]; G432A (site-directed mutagenesis, the mutant shows activity similar to wild-type) [BRENDA reference 763290]; H237A (site-directed mutagenesis, mutant shows decreased activity compared to wild-type) [BRENDA reference 763290]; K190A (site-directed mutagenesis, the mutant shows increased activity compared to wild-type) [BRENDA reference 763290]; analysis of A-T-R domain architecture with relaxed substrate specificity, structure-function-relationship and potential as biocatalysts for organic synthesis, respectively [BRENDA reference 763290]; P189A (site-directed mutagenesis, the mutant shows activity similar to wild-type) [BRENDA reference 763290]; P234A (site-directed mutagenesis, the mutant shows increased activity compared to wild-type) [BRENDA reference 763290]; T186A (site-directed mutagenesis, the mutant shows activity similar to wild-type) [BRENDA reference 763290]; hybrid enzymes that contain domains from four bacterial CARs and one fungal CAR are constructed based on domain boundaries that are defined using a combination of bioinformatics and structural analysis. Hybrid CARs are characterized in both steady-state and transient kinetics studies using aromatic and straight-chain (C3-C5) carboxylate substrates. Kinetic data support that the inter-domain interactions play an important role in the function of both wild-type and hybrid CARs and further lead to the hypothesis that reduction is the rate-determining step in CAR catalysis. Analysis of CAR catalysis and rationale for hybrid CAR engineering, overview. Combination of Mycobacterium avium domains with domains (R, A, and P) from CARs derived from fungus Neurospora crassa (Nc), resulting in hybrid enzymes: Mav(A)-Nc(PR), Mav(AP)-Nc(R), Nc(A)-Mav(PR), and Nc(AP)-Mav(R), kinetic analysis with dicarboxylate and hydroxyacid substrates, domain dynamics of hybrid CARs. Analysis of substrate specificity of recombinant hybrid mutant enzymes [Kramer 2019]
Subunits in Neurospora crassa: the carboxylate reductase three-domain architecture is modular. CARs are comprised of three domains: an adenylation domain (A-domain), a phosphopantetheinyl binding domain (also called transthiolation domain (T-domain), or peptidyl carrier protein (PCP domain)), and a reductase domain (R-domain). The phosphopantetheinyl-binding domain is recognized by a phosphopantetheinyl transferase enzyme, which attaches a phosphopantetheinyl residue to a conserved serine [BRENDA reference 763290]; the structure of CARs is characterized through three functional domains: an N-terminal adenylation domain (A-domain), a thiolation or peptidyl carrier protein domain (T-domain), and a C-terminal reduction domain (R-domain). Structure comparisons, overview. The A-domains of CARs are members of the ANL superfamily of adenylating enzymes. The T-domain is between 80 and 120 residues in length and is highly dynamic in nature, due to the flexible linker regions connecting the alpha helix bundle to neighboring domains in NRPSs and CARs. Domain crystal structures of CARs have demonstrated the dynamic nature of the T-domain, with the activated phosphopantetheinyl-serine positioned away from A-domains in the adenylation state (ATP bound) and situated between 20-50 A from A-domains in the thiolation state (AMP bound). While the T-domain is flexible, its short amino acid length and current domain crystal structures indicate that domain shifts involve dynamic rearrangement in both the A- and R-domains as well. Reduction domain structure and activity, molecular dynamics (MD) study [Butler 2020]
Molecular weight in Neurospora crassa: 120000 Da (gel filtration) [Gross 1969, Gross 1968]
pH optimum in Neurospora crassa: 6.8 (for the reduction of benzoyladenosine 5'-monophosphate) [Gross 1972]; 8.4-9.2 (for the exchange reaction of diphosphate and ATP) [Gross 1972]; 7.7-8.1 (salicylate + ATP + NADPH) [Gross 1969, Gross 1968]; 8 [Gross 1968]; 6 (assay at) [Stolterfoht 2018, BRENDA reference 763290]
pH range in Neurospora crassa: 4 (not active below, benzoate + ATP) [Gross 1972]
Temperature optimum in Neurospora crassa: 35-36 °C (salicylate + ATP + NADPH) [Gross 1969, Gross 1968]; 28 °C (assay at) [Stolterfoht 2018, BRENDA reference 763290]
Storage in Neurospora crassa: pH 7.6, 50% glycerol, 1 mM EDTA, 2.5 mM mercaptoethanol, 6 months [Gross 1972]; 0°C, 2 weeks [Gross 1969]; 0°C, plus reagents with SH-groups, 3 weeks [Gross 1969]; 0°C, in the presence of dithiothreitol, 2 months [Gross 1968]
Cloning in Neurospora crassa: DNA and amino acid sequence determination and analysis, phylogenetic analysis [Finnigan 2017]; recombinant expression of His-tagged wild-type and mutant enzymes in Escherichia coli strain MG1655 [Stolterfoht 2018]; sequence comparisons and phylogenetic analysis, recombinant coexpression of His-tagged enzyme with Escherichia coli phosphopantetheinyl transferase, EcPPTase, in Escherichia coli strain MG1655 RARE [BRENDA reference 763290]
Purification in Neurospora crassa: by precipitation of nucleic acids with protamine sulfate, ammonium sulphate fractionation, adsorption on calcium-phosphate gel and chromatography on TEAE-cellulose and on hydroxylapatite [Gross 1969, Gross 1968]; recombinant His-tagged wild-type and mutant enzymes from Escherichia coli strain MG1655 by nickel affinity chromatography [Stolterfoht 2018]; recombinant His-tagged enzyme from Escherichia coli strain MG1655 RARE by nickel affinity chromatography and desalting gel filtration [BRENDA reference 763290]
Application in Neurospora crassa: synthesis (carboxylic acid reductases are important enzymes in the toolbox for sustainable chemistry and provide specific use as biocatalysts) [Finnigan 2017]; synthesis (the enzyme can be useful for aromatic aldehyde synthesis on industrial level. The product selectivity is an essential asset of the enzyme if it is used for the biocatalytic synthesis of organic molecules on the preparative level) [BRENDA reference 763290]; synthesis (carboxylic acid reductases (CARs) catalyze the conversion of carboxylic acids to aldehydes, which are a valuable class of chemicals for many consumer and industrial applications. CARs generally exhibit broad substrate specificity that encompasses aromatic, aliphatic, and di/tri-carboxylic acids, enabling the development of biosynthetic pathways to a wide array of potential aldehyde products. De novo biosynthesis utilizing CARs have produced industrially relevant products including aromatic aldehydes, fatty and aromatic alcohols, and alkanes. De novo synthetic pathways implementing CARs have enabled the production of sustainable aldehyde products or utilized highly reactive aldehydes as intermediates in the production of chemicals including amines, alcohols, and alkanes. Aromatic aldehydes, such as vanillin, benzaldehyde, and cinnamaldehyde are particularly valuable in the fragrance and flavoring industries and are produced from petroleum feedstocks in large quantities. Aldehydes as reactive intermediates in biosynthetic pathways, overview) [Butler 2020]
Names used in Neurospora crassa: aryl aldehyde:NADP+ oxidoreductase [Finnigan 2017]; CAR [Finnigan 2017, Stolterfoht 2018, BRENDA reference 763290, Kramer 2019, Butler 2020]; Carboxylic acid reductase [Finnigan 2017, Kramer 2019, Butler 2020]; carboxylate reductases [Stolterfoht 2018]; NcCAR [Stolterfoht 2018, Kramer 2019, Butler 2020]; carboxylate reductase [BRENDA reference 763290]; type III CAR [BRENDA reference 763290]; aryl-aldehyde oxidoreductase [Butler 2020]

Protein in Tsukamurella paurometabola: studied in [Finnigan 2017]
Reaction and mechanism in Tsukamurella paurometabola: an aromatic aldehyde + NADP+ + AMP + diphosphate = an aromatic acid + NADPH + H+ + ATP (product inhibition by NADP+, adenosine monophosphate, and diphosphate indicates that the binding of substrates at the adenylation domain is ordered with ATP binding first, proposed catalytic mechanism in 4 steps, overview. The first two steps, the relatively unreactive carboxylic acid is activated to form a thioester with the phosphopantetheine arm at the N-terminal adenylation domain (1) ATP and a carboxylic acid enter the active site of the adenylation domain in which the alpha-phosphate of ATP is attacked by an O atom from the carboxylic acid to form an AMP-acyl phosphoester with the release of diphosphate.(2) The thiol group of the phosphopantetheine arm can then attack the carbonyl carbon atom of the AMP-acyl phosphoester intermediate nucleophilically to release AMP and to form an acyl thioester with the phosphopantetheine arm. (3) The phosphopantetheine arm transfers to the C-terminal reductase domain in which (4) the thioester is reduced by NADPH, the aldehyde and NADP+ are released, and the thiol of the phosphopantetheine arm is regenerated in the process) [Finnigan 2017]
Substrates and products in Tsukamurella paurometabola: (E)-3-phenylprop-2-enoate + NADPH + H+ + ATP -> (E)-3-phenylprop2-enal + NADP+ + AMP + diphosphate [Finnigan 2017]; 2-methoxybenzoate + NADPH + H+ + ATP -> 2-methoxybenzaldehyde + NADP+ + AMP + diphosphate [Finnigan 2017]; 3-methoxybenzoate + NADPH + H+ + ATP -> 3-methoxybenzaldehyde + NADP+ + AMP + diphosphate [Finnigan 2017]; 3-nitrobenzoate + NADPH + H+ + ATP -> 3-nitrobenzaldehyde + NADP+ + AMP + diphosphate [Finnigan 2017]; 3-oxo-3-phenylpropanoate + NADPH + H+ + ATP -> 3-oxo-3-phenylpropanal + NADP+ + AMP + diphosphate [Finnigan 2017]; 3-phenylprop-2-ynoate + NADPH + H+ + ATP -> 3-phenylprop-2-ynal + NADP+ + AMP + diphosphate [Finnigan 2017]; 3-phenylpropionate + NADPH + H+ + ATP -> 3-phenylpropionaldehyde + NADP+ + AMP + diphosphate [Finnigan 2017]; 4-methoxybenzoate + NADPH + H+ + ATP -> 4-methoxybenzaldehyde + NADP+ + AMP + diphosphate [Finnigan 2017]; 4-methylbenzoate + NADPH + H+ + ATP -> 4-methylbenzaldehyde + NADP+ + AMP + diphosphate [Finnigan 2017]; 4-nitrobenzoate + NADPH + H+ + ATP -> 4-nitrobenzaldehyde + NADP+ + AMP + diphosphate [Finnigan 2017]; aromatic acid + NADPH + H+ + ATP -> aromatic aldehyde + NADP+ + AMP + diphosphate [Finnigan 2017]; benzoate + NADPH + H+ + ATP -> benzaldehyde + NADP+ + AMP + diphosphate [Finnigan 2017]; butanoate + NADPH + H+ + ATP -> butyraldehyde + NADP+ + AMP + diphosphate [Finnigan 2017]; dodecanoate + NADPH + H+ + ATP -> dodecanal + NADP+ + AMP + diphosphate [Finnigan 2017]; furan-2-carboxylate + NADPH + H+ + ATP -> furan-2-carbaldehyde + NADP+ + AMP + diphosphate [Finnigan 2017]; no activity with 2-nitrobenzoate and 1H-pyrrole-2-carboxylate [Finnigan 2017]; octadecanoate + NADPH + H+ + ATP -> octadecanal + NADP+ + AMP + diphosphate [Finnigan 2017]; octanoate + NADPH + H+ + ATP -> octanal + NADP+ + AMP + diphosphate [Finnigan 2017]; pyridine-2-carboxylate + NADPH + H+ + ATP -> pyridine-2-carbaldehyde + NADP+ + AMP + diphosphate [Finnigan 2017]; thiophene-2-carboxylate + NADPH + H+ + ATP -> thiophene-2-carbaldehyde + NADP+ + AMP + diphosphate [Finnigan 2017]; trans-2-phenylcyclopropane-1-carboxylate + NADPH + H+ + ATP -> trans-2-phenylcyclopropane-1-carbaldehyde + NADP+ + AMP + diphosphate [Finnigan 2017]
Cofactors in Tsukamurella paurometabola: ATP [Finnigan 2017]; NADPH [Finnigan 2017]
Inhibitors (-) in Tsukamurella paurometabola: AMP (product inhibition) [Finnigan 2017]; diphosphate (product inhibition) [Finnigan 2017]; NADP+ (product inhibition) [Finnigan 2017]
KM in Tsukamurella paurometabola: kinetic analysis [Finnigan 2017]; 0.02 mM for octadecanoate (pH 7.8, 30°C) [Finnigan 2017]; 0.04 mM for dodecanoate (pH 7.8, 30°C) [Finnigan 2017]; 0.061 mM for trans-2-phenylcyclopropane-1-carboxylate (pH 7.8, 30°C) [Finnigan 2017]; 0.09 mM for 3-phenylprop-2-ynoate (pH 7.8, 30°C) [Finnigan 2017]; 0.2 mM for Octanoate (pH 7.8, 30°C) [Finnigan 2017]; 0.31 mM for (E)-3-phenylprop-2-enoate (pH 7.8, 30°C) [Finnigan 2017]; 0.32 mM for 3-Phenylpropionate (pH 7.8, 30°C) [Finnigan 2017]; 0.45 mM for 4-Methoxybenzoate (pH 7.8, 30°C) [Finnigan 2017]; 0.55 mM for 3-oxo-3-phenylpropanoate (pH 7.8, 30°C) [Finnigan 2017]; 0.56 mM for 3-Methoxybenzoate (pH 7.8, 30°C) [Finnigan 2017]; 0.6 mM for 4-nitrobenzoate (pH 7.8, 30°C) [Finnigan 2017]; 0.69 mM for 4-Methylbenzoate (pH 7.8, 30°C) [Finnigan 2017]; 0.7 mM for 3-Nitrobenzoate (pH 7.8, 30°C) [Finnigan 2017]; 2 mM for benzoate (pH 7.8, 30°C) [Finnigan 2017]; 3.3 mM for Thiophene-2-carboxylate (pH 7.8, 30°C) [Finnigan 2017]; 4.7 mM for furan-2-carboxylate (pH 7.8, 30°C) [Finnigan 2017]; 5 mM for Butanoate (pH 7.8, 30°C) [Finnigan 2017]; 9 mM for 2-Methoxybenzoate (pH 7.8, 30°C) [Finnigan 2017]; 24 mM for pyridine-2-carboxylate (pH 7.8, 30°C) [Finnigan 2017]
kcat in Tsukamurella paurometabola: 0.1 s-1 for 3-phenylprop-2-ynoate (pH 7.8, 30°C) [Finnigan 2017]; 0.25 s-1 for octadecanoate (pH 7.8, 30°C) [Finnigan 2017]; 0.317 s-1 for 2-Methoxybenzoate (pH 7.8, 30°C) [Finnigan 2017]; 0.32 s-1 for furan-2-carboxylate (pH 7.8, 30°C) [Finnigan 2017]; 0.38 s-1 for pyridine-2-carboxylate (pH 7.8, 30°C) [Finnigan 2017]; 0.55 s-1 for 3-Nitrobenzoate (pH 7.8, 30°C) [Finnigan 2017]; 0.63 s-1 for (E)-3-phenylprop-2-enoate (pH 7.8, 30°C) [Finnigan 2017]; 0.717 s-1 for trans-2-phenylcyclopropane-1-carboxylate (pH 7.8, 30°C) [Finnigan 2017]; 1.37 s-1 for Butanoate (pH 7.8, 30°C) [Finnigan 2017]; 1.37 s-1 for Thiophene-2-carboxylate (pH 7.8, 30°C) [Finnigan 2017]; 1.42 s-1 for 3-oxo-3-phenylpropanoate (pH 7.8, 30°C) [Finnigan 2017]; 2.17 s-1 for 4-Methoxybenzoate (pH 7.8, 30°C) [Finnigan 2017]; 2.17 s-1 for 4-nitrobenzoate (pH 7.8, 30°C) [Finnigan 2017]; 2.37 s-1 for benzoate (pH 7.8, 30°C) [Finnigan 2017]; 2.53 s-1 for 4-Methylbenzoate (pH 7.8, 30°C) [Finnigan 2017]; 2.62 s-1 for dodecanoate (pH 7.8, 30°C) [Finnigan 2017]; 2.63 s-1 for 3-Phenylpropionate (pH 7.8, 30°C) [Finnigan 2017]; 3.1 s-1 for 3-Methoxybenzoate (pH 7.8, 30°C) [Finnigan 2017]; 3.65 s-1 for Octanoate (pH 7.8, 30°C) [Finnigan 2017]
kcat/KM in Tsukamurella paurometabola: 0.016 mM-1 s-1 for pyridine-2-carboxylate (pH 7.8, 30°C) [Finnigan 2017]; 0.035 mM-1 s-1 for 2-Methoxybenzoate (pH 7.8, 30°C) [Finnigan 2017]; 0.068 mM-1 s-1 for furan-2-carboxylate (pH 7.8, 30°C) [Finnigan 2017]; 0.274 mM-1 s-1 for Butanoate (pH 7.8, 30°C) [Finnigan 2017]; 0.415 mM-1 s-1 for Thiophene-2-carboxylate (pH 7.8, 30°C) [Finnigan 2017]; 0.45 mM-1 s-1 for 4-Methoxybenzoate (pH 7.8, 30°C) [Finnigan 2017]; 0.56 mM-1 s-1 for 3-Methoxybenzoate (pH 7.8, 30°C) [Finnigan 2017]; 0.6 mM-1 s-1 for 4-nitrobenzoate (pH 7.8, 30°C) [Finnigan 2017]; 0.69 mM-1 s-1 for 4-Methylbenzoate (pH 7.8, 30°C) [Finnigan 2017]; 0.7 mM-1 s-1 for 3-Nitrobenzoate (pH 7.8, 30°C) [Finnigan 2017]; 0.786 mM-1 s-1 for 3-Nitrobenzoate (pH 7.8, 30°C) [Finnigan 2017]; 1.11 mM-1 s-1 for 3-phenylprop-2-ynoate (pH 7.8, 30°C) [Finnigan 2017]; 1.185 mM-1 s-1 for benzoate (pH 7.8, 30°C) [Finnigan 2017]; 1.34 mM-1 s-1 for 3-Methoxybenzoate (pH 7.8, 30°C) [Finnigan 2017]; 2 mM-1 s-1 for benzoate (pH 7.8, 30°C) [Finnigan 2017]; 2.03 mM-1 s-1 for (E)-3-phenylprop-2-enoate (pH 7.8, 30°C) [Finnigan 2017]; 2.58 mM-1 s-1 for 3-oxo-3-phenylpropanoate (pH 7.8, 30°C) [Finnigan 2017]; 3.617 mM-1 s-1 for 4-nitrobenzoate (pH 7.8, 30°C) [Finnigan 2017]; 3.67 mM-1 s-1 for 4-Methylbenzoate (pH 7.8, 30°C) [Finnigan 2017]; 4.82 mM-1 s-1 for 4-Methoxybenzoate (pH 7.8, 30°C) [Finnigan 2017]; 8.22 mM-1 s-1 for 3-Phenylpropionate (pH 7.8, 30°C) [Finnigan 2017]; 9 mM-1 s-1 for 2-Methoxybenzoate (pH 7.8, 30°C) [Finnigan 2017]; 11.75 mM-1 s-1 for trans-2-phenylcyclopropane-1-carboxylate (pH 7.8, 30°C) [Finnigan 2017]; 12.5 mM-1 s-1 for octadecanoate (pH 7.8, 30°C) [Finnigan 2017]; 18.25 mM-1 s-1 for Octanoate (pH 7.8, 30°C) [Finnigan 2017]; 65.5 mM-1 s-1 for dodecanoate (pH 7.8, 30°C) [Finnigan 2017]
pH optimum in Tsukamurella paurometabola: 7.8 [Finnigan 2017]
Temperature optimum in Tsukamurella paurometabola: 31 °C [Finnigan 2017]
Thermal stability in Tsukamurella paurometabola: enzyme half-lives at different conditions, overview [Finnigan 2017]; 30 °C (half-life of the enzyme is 25 h) [Finnigan 2017]
Cloning in Tsukamurella paurometabola: DNA and amino acid sequence determination and analysis, phylogenetic analysis [Finnigan 2017]
Application in Tsukamurella paurometabola: synthesis (carboxylic acid reductases are important enzymes in the toolbox for sustainable chemistry and provide specific use as biocatalysts, application for the reduction of fatty acids to fatty alcohols) [Finnigan 2017]
Names used in Tsukamurella paurometabola: CAR [Finnigan 2017]; Carboxylic acid reductase [Finnigan 2017]; tpCAR [Finnigan 2017]

Protein in Nocardia otitidiscaviarum: studied in [Finnigan 2017]
Reaction and mechanism in Nocardia otitidiscaviarum: an aromatic aldehyde + NADP+ + AMP + diphosphate = an aromatic acid + NADPH + H+ + ATP (product inhibition by NADP+, adenosine monophosphate, and diphosphate indicates that the binding of substrates at the adenylation domain is ordered with ATP binding first, proposed catalytic mechanism in 4 steps, overview. The first two steps, the relatively unreactive carboxylic acid is activated to form a thioester with the phosphopantetheine arm at the N-terminal adenylation domain (1) ATP and a carboxylic acid enter the active site of the adenylation domain in which the alpha-phosphate of ATP is attacked by an O atom from the carboxylic acid to form an AMP-acyl phosphoester with the release of diphosphate.(2) The thiol group of the phosphopantetheine arm can then attack the carbonyl carbon atom of the AMP-acyl phosphoester intermediate nucleophilically to release AMP and to form an acyl thioester with the phosphopantetheine arm. (3) The phosphopantetheine arm transfers to the C-terminal reductase domain in which (4) the thioester is reduced by NADPH, the aldehyde and NADP+ are released, and the thiol of the phosphopantetheine arm is regenerated in the process) [Finnigan 2017]
Substrates and products in Nocardia otitidiscaviarum: (E)-3-phenylprop-2-enoate + NADPH + H+ + ATP -> (E)-3-phenylprop-2-enal + NADP+ + AMP + diphosphate [Finnigan 2017]; 3-methoxybenzoate + NADPH + H+ + ATP -> 3-methoxybenzaldehyde + NADP+ + AMP + diphosphate [Finnigan 2017]; 3-nitrobenzoate + NADPH + H+ + ATP -> 3-nitrobenzaldehyde + NADP+ + AMP + diphosphate [Finnigan 2017]; 3-oxo-3-phenylpropanoate + NADPH + H+ + ATP -> 3-oxo-3-phenylpropanal + NADP+ + AMP + diphosphate [Finnigan 2017]; 3-phenylprop-2-ynoate + NADPH + H+ + ATP -> 3-phenylprop-2-ynal + NADP+ + AMP + diphosphate [Finnigan 2017]; 3-phenylpropionate + NADPH + H+ + ATP -> 3-phenylpropionaldehyde + NADP+ + AMP + diphosphate [Finnigan 2017]; 4-methoxybenzoate + NADPH + H+ + ATP -> 4-methoxybenzaldehyde + NADP+ + AMP + diphosphate [Finnigan 2017]; 4-methylbenzoate + NADPH + H+ + ATP -> 4-methylbenzaldehyde + NADP+ + AMP + diphosphate [Finnigan 2017]; aromatic acid + NADPH + H+ + ATP -> aromatic aldehyde + NADP+ + AMP + diphosphate [Finnigan 2017]; benzoate + NADPH + H+ + ATP -> benzaldehyde + NADP+ + AMP + diphosphate [Finnigan 2017]; butanoate + NADPH + H+ + ATP -> butyraldehyde + NADP+ + AMP + diphosphate [Finnigan 2017]; dodecanoate + NADPH + H+ + ATP -> dodecanal + NADP+ + AMP + diphosphate [Finnigan 2017]; no activity with 2-methoxybenzoate, 4-nitrobenzoate, 2-nitrobenzoate, 1H-pyrrole-2-carboxylate and furan-2-carboxylate [Finnigan 2017]; octadecanoate + NADPH + H+ + ATP -> octadecanal + NADP+ + AMP + diphosphate [Finnigan 2017]; octanoate + NADPH + H+ + ATP -> octanal + NADP+ + AMP + diphosphate [Finnigan 2017]; pyridine-2-carboxylate + NADPH + H+ + ATP -> pyridine-2-carbaldehyde + NADP+ + AMP + diphosphate [Finnigan 2017]; thiophene-2-carboxylate + NADPH + H+ + ATP -> thiophene-2-carbaldehyde + NADP+ + AMP + diphosphate [Finnigan 2017]; trans-2-phenylcyclopropane-1-carboxylate + NADPH + H+ + ATP -> trans-2-phenylcyclopropane-1-carbaldehyde + NADP+ + AMP + diphosphate [Finnigan 2017]
Cofactors in Nocardia otitidiscaviarum: ATP [Finnigan 2017]; NADPH [Finnigan 2017]
Inhibitors (-) in Nocardia otitidiscaviarum: AMP (product inhibition) [Finnigan 2017]; diphosphate (product inhibition) [Finnigan 2017]; NADP+ (product inhibition) [Finnigan 2017]
KM in Nocardia otitidiscaviarum: kinetic analysis [Finnigan 2017]; 0.02 mM for octadecanoate (pH 7.5, 30°C) [Finnigan 2017]; 0.04 mM for dodecanoate (pH 7.5, 30°C) [Finnigan 2017]; 0.2 mM for Octanoate (pH 7.5, 30°C) [Finnigan 2017]; 0.29 mM for 3-oxo-3-phenylpropanoate (pH 7.5, 30°C) [Finnigan 2017]; 0.72 mM for (E)-3-phenylprop-2-enoate (pH 7.5, 30°C) [Finnigan 2017]; 0.9 mM for 3-Methoxybenzoate (pH 7.5, 30°C) [Finnigan 2017]; 1 mM for trans-2-phenylcyclopropane-1-carboxylate (pH 7.5, 30°C) [Finnigan 2017]; 1.1 mM for 4-Methoxybenzoate (pH 7.5, 30°C) [Finnigan 2017]; 1.2 mM for 4-Methylbenzoate (pH 7.5, 30°C) [Finnigan 2017]; 2.1 mM for benzoate (pH 7.5, 30°C) [Finnigan 2017]; 2.5 mM for 3-Nitrobenzoate (pH 7.5, 30°C) [Finnigan 2017]; 2.6 mM for Thiophene-2-carboxylate (pH 7.5, 30°C) [Finnigan 2017]; 2.7 mM for 3-Phenylpropionate (pH 7.5, 30°C) [Finnigan 2017]; 20 mM for pyridine-2-carboxylate (pH 7.5, 30°C) [Finnigan 2017]; 50 mM for Butanoate (pH 7.5, 30°C) [Finnigan 2017]
kcat in Nocardia otitidiscaviarum: 0.183 s-1 for octadecanoate (pH 7.5, 30°C) [Finnigan 2017]; 0.8 s-1 for trans-2-phenylcyclopropane-1-carboxylate (pH 7.5, 30°C) [Finnigan 2017]; 0.983 s-1 for 3-Nitrobenzoate (pH 7.5, 30°C) [Finnigan 2017]; 1.05 s-1 for 3-oxo-3-phenylpropanoate (pH 7.5, 30°C) [Finnigan 2017]; 1.27 s-1 for pyridine-2-carboxylate (pH 7.5, 30°C) [Finnigan 2017]; 1.65 s-1 for dodecanoate (pH 7.5, 30°C) [Finnigan 2017]; 1.75 s-1 for (E)-3-phenylprop-2-enoate (pH 7.5, 30°C) [Finnigan 2017]; 2.25 s-1 for Thiophene-2-carboxylate (pH 7.5, 30°C) [Finnigan 2017]; 2.27 s-1 for 3-Methoxybenzoate (pH 7.5, 30°C) [Finnigan 2017]; 2.3 s-1 for 4-Methoxybenzoate (pH 7.5, 30°C) [Finnigan 2017]; 2.3 s-1 for 4-Methylbenzoate (pH 7.5, 30°C) [Finnigan 2017]; 2.33 s-1 for 3-Phenylpropionate (pH 7.5, 30°C) [Finnigan 2017]; 2.35 s-1 for Octanoate (pH 7.5, 30°C) [Finnigan 2017]; 2.83 s-1 for Butanoate (pH 7.5, 30°C) [Finnigan 2017]; 3.05 s-1 for benzoate (pH 7.5, 30°C) [Finnigan 2017]
kcat/KM in Nocardia otitidiscaviarum: 0.0566 mM-1 s-1 for Butanoate (pH 7.5, 30°C) [Finnigan 2017]; 0.0635 mM-1 s-1 for pyridine-2-carboxylate (pH 7.5, 30°C) [Finnigan 2017]; 0.393 mM-1 s-1 for 3-Nitrobenzoate (pH 7.5, 30°C) [Finnigan 2017]; 0.625 mM-1 s-1 for Thiophene-2-carboxylate (pH 7.5, 30°C) [Finnigan 2017]; 0.8 mM-1 s-1 for trans-2-phenylcyclopropane-1-carboxylate (pH 7.5, 30°C) [Finnigan 2017]; 0.863 mM-1 s-1 for 3-Phenylpropionate (pH 7.5, 30°C) [Finnigan 2017]; 1.45 mM-1 s-1 for benzoate (pH 7.5, 30°C) [Finnigan 2017]; 1.92 mM-1 s-1 for 4-Methylbenzoate (pH 7.5, 30°C) [Finnigan 2017]; 2.09 mM-1 s-1 for 4-Methoxybenzoate (pH 7.5, 30°C) [Finnigan 2017]; 2.35 mM-1 s-1 for Octanoate (pH 7.5, 30°C) [Finnigan 2017]; 2.431 mM-1 s-1 for (E)-3-phenylprop-2-enoate (pH 7.5, 30°C) [Finnigan 2017]; 2.52 mM-1 s-1 for 3-Methoxybenzoate (pH 7.5, 30°C) [Finnigan 2017]; 3.621 mM-1 s-1 for 3-oxo-3-phenylpropanoate (pH 7.5, 30°C) [Finnigan 2017]; 9.15 mM-1 s-1 for octadecanoate (pH 7.5, 30°C) [Finnigan 2017]; 11.75 mM-1 s-1 for dodecanoate (pH 7.5, 30°C) [Finnigan 2017]
pH optimum in Nocardia otitidiscaviarum: 7.5 [Finnigan 2017]
Temperature optimum in Nocardia otitidiscaviarum: 38 °C [Finnigan 2017]
Thermal stability in Nocardia otitidiscaviarum: enzyme half-lives at different conditions, overview [Finnigan 2017]; 30 °C (half-life is 35.3 h) [Finnigan 2017]
Cloning in Nocardia otitidiscaviarum: DNA and amino acid sequence determination and analysis, phylogenetic analysis [Finnigan 2017]
Application in Nocardia otitidiscaviarum: synthesis (carboxylic acid reductases are important enzymes in the toolbox for sustainable chemistry and provide specific use as biocatalysts, application for the reduction of fatty acids to fatty alcohols) [Finnigan 2017]
Names used in Nocardia otitidiscaviarum: CAR [Finnigan 2017]; Carboxylic acid reductase [Finnigan 2017]; noCAR [Finnigan 2017]

Protein in Mycolicibacterium smegmatis: studied in [Finnigan 2017]
Reaction and mechanism in Mycolicibacterium smegmatis: an aromatic aldehyde + NADP+ + AMP + diphosphate = an aromatic acid + NADPH + H+ + ATP (product inhibition by NADP+, adenosine monophosphate, and diphosphate indicates that the binding of substrates at the adenylation domain is ordered with ATP binding first, proposed catalytic mechanism in 4 steps, overview. The first two steps, the relatively unreactive carboxylic acid is activated to form a thioester with the phosphopantetheine arm at the N-terminal adenylation domain (1) ATP and a carboxylic acid enter the active site of the adenylation domain in which the alpha-phosphate of ATP is attacked by an O atom from the carboxylic acid to form an AMP-acyl phosphoester with the release of diphosphate.(2) The thiol group of the phosphopantetheine arm can then attack the carbonyl carbon atom of the AMP-acyl phosphoester intermediate nucleophilically to release AMP and to form an acyl thioester with the phosphopantetheine arm. (3) The phosphopantetheine arm transfers to the C-terminal reductase domain in which (4) the thioester is reduced by NADPH, the aldehyde and NADP+ are released, and the thiol of the phosphopantetheine arm is regenerated in the process) [Finnigan 2017]
Substrates and products in Mycolicibacterium smegmatis: (E)-3-phenylprop-2-enoate + NADPH + H+ + ATP -> (E)-3-phenylprop2-enal + NADP+ + AMP + diphosphate [Finnigan 2017]; 3-methoxybenzoate + NADPH + H+ + ATP -> 3-methoxybenzaldehyde + NADP+ + AMP + diphosphate [Finnigan 2017]; 3-nitrobenzoate + NADPH + H+ + ATP -> 3-nitrobenzaldehyde + NADP+ + AMP + diphosphate [Finnigan 2017]; 3-oxo-3-phenylpropanoate + NADPH + H+ + ATP -> 3-oxo-3-phenylpropanal + NADP+ + AMP + diphosphate [Finnigan 2017]; 3-phenylpropionate + NADPH + H+ + ATP -> 3-phenylpropionaldehyde + NADP+ + AMP + diphosphate [Finnigan 2017]; 4-methoxybenzoate + NADPH + H+ + ATP -> 4-methoxybenzaldehyde + NADP+ + AMP + diphosphate [Finnigan 2017]; 4-methylbenzoate + NADPH + H+ + ATP -> 4-methylbenzaldehyde + NADP+ + AMP + diphosphate [Finnigan 2017]; aromatic acid + NADPH + H+ + ATP -> aromatic aldehyde + NADP+ + AMP + diphosphate [Finnigan 2017]; benzoate + NADPH + H+ + ATP -> benzaldehyde + NADP+ + AMP + diphosphate [Finnigan 2017]; butanoate + NADPH + H+ + ATP -> butyraldehyde + NADP+ + AMP + diphosphate [Finnigan 2017]; dodecanoate + NADPH + H+ + ATP -> dodecanal + NADP+ + AMP + diphosphate [Finnigan 2017]; furan-2-carboxylate + NADPH + H+ + ATP -> furan-2-carbaldehyde + NADP+ + AMP + diphosphate [Finnigan 2017]; enzyme CAR prefers substrates in which the carboxylic acid is the only polar or charged group, which gives a useful insight into the substrate specificity of the enzymes. Model development for the prediction of CAR reactivity. No activity with 2-methoxybenzoate, 4-nitrobenzoate, 2-nitrobenzoate, phenylpropynoate, pyridine-2-carboxylate, and 1H-pyrrole-2-carboxylate [Finnigan 2017]; octadecanoate + NADPH + H+ + ATP -> octadecanal + NADP+ + AMP + diphosphate [Finnigan 2017]; octanoate + NADPH + H+ + ATP -> octanal + NADP+ + AMP + diphosphate [Finnigan 2017]; thiophene-2-carboxylate + NADPH + H+ + ATP -> thiophene-2-carbaldehyde + NADP+ + AMP + diphosphate [Finnigan 2017]; trans-2-phenylcyclopropane-1-carboxylate + NADPH + H+ + ATP -> trans-2-phenylcyclopropane-1-carbaldehyde + NADP+ + AMP + diphosphate [Finnigan 2017]
Cofactors in Mycolicibacterium smegmatis: ATP [Finnigan 2017]; NADPH [Finnigan 2017]
Inhibitors (-) in Mycolicibacterium smegmatis: AMP (product inhibition) [Finnigan 2017]; diphosphate (product inhibition) [Finnigan 2017]; NADP+ (product inhibition) [Finnigan 2017]
KM in Mycolicibacterium smegmatis: kinetic analysis [Finnigan 2017]; 0.006 mM for trans-2-phenylcyclopropane-1-carboxylate (pH 8.0, 30°C) [Finnigan 2017]; 0.05 mM for dodecanoate (pH 8.0, 30°C) [Finnigan 2017]; 0.075 mM for (E)-3-phenylprop-2-enoate (pH 8.0, 30°C) [Finnigan 2017]; 0.1 mM for Octanoate (pH 8.0, 30°C) [Finnigan 2017]; 0.16 mM for 3-Phenylpropionate (pH 8.0, 30°C) [Finnigan 2017]; 0.16 mM for 4-Methylbenzoate (pH 7.8, 30°C) [Finnigan 2017]; 0.19 mM for 4-Methoxybenzoate (pH 7.8, 30°C) [Finnigan 2017]; 0.27 mM for 3-oxo-3-phenylpropanoate (pH 8.0, 30°C) [Finnigan 2017]; 0.5 mM for 3-Nitrobenzoate (pH 7.8, 30°C) [Finnigan 2017]; 0.6 mM for octadecanoate (pH 8.0, 30°C) [Finnigan 2017]; 3.3 mM for Thiophene-2-carboxylate (pH 8.0, 30°C) [Finnigan 2017]; 3.4 mM for benzoate (pH 7.8, 30°C) [Finnigan 2017]; 7.9 mM for Butanoate (pH 8.0, 30°C) [Finnigan 2017]; 12 mM for 3-Methoxybenzoate (pH 7.8, 30°C) [Finnigan 2017]; 13 mM for furan-2-carboxylate (pH 8.0, 30°C) [Finnigan 2017]
kcat in Mycolicibacterium smegmatis: 0.3 s-1 for 3-Methoxybenzoate (pH 7.8, 30°C) [Finnigan 2017]; 0.37 s-1 for trans-2-phenylcyclopropane-1-carboxylate (pH 8.0, 30°C) [Finnigan 2017]; 0.67 s-1 for 3-Nitrobenzoate (pH 7.8, 30°C) [Finnigan 2017]; 0.77 s-1 for octadecanoate (pH 8.0, 30°C) [Finnigan 2017]; 0.83 s-1 for furan-2-carboxylate (pH 8.0, 30°C) [Finnigan 2017]; 1.25 s-1 for 3-oxo-3-phenylpropanoate (pH 8.0, 30°C) [Finnigan 2017]; 1.97 s-1 for (E)-3-phenylprop-2-enoate (pH 8.0, 30°C) [Finnigan 2017]; 2.05 s-1 for Thiophene-2-carboxylate (pH 8.0, 30°C) [Finnigan 2017]; 2.15 s-1 for Butanoate (pH 8.0, 30°C) [Finnigan 2017]; 2.18 s-1 for dodecanoate (pH 8.0, 30°C) [Finnigan 2017]; 2.57 s-1 for 4-Methylbenzoate (pH 7.8, 30°C) [Finnigan 2017]; 2.98 s-1 for 4-Methoxybenzoate (pH 7.8, 30°C) [Finnigan 2017]; 3.07 s-1 for 3-Phenylpropionate (pH 8.0, 30°C) [Finnigan 2017]; 3.28 s-1 for benzoate (pH 7.8, 30°C) [Finnigan 2017]; 4.93 s-1 for Octanoate (pH 8.0, 30°C) [Finnigan 2017]

References:
[Gross 1972] Gross, G.G. Formation and reduction of intermediate acyladenylate by aryl-aldehyde. NADP oxidoreductase from Neurospora crassa (1972), Eur. J. Biochem., 31, 585-592.
[Gross 1971] Gross, G.G. Stoichiometric studies on aryl-aldehyde: NADP oxidoreductase from Neurospra crassa (1971), FEBS Lett., 17, 309-311.
[Gross 1969] Gross, G.G.; Zenk, M.H. Reduction of aromatic acids to aldehydes and alcohols in the cell-free system. 1. Purification and properties of aryl-aldehyde: NADP-oxidoreductase from Neurospora crassa (1969), Eur. J. Biochem., 8, 413-419.
[Gross 1968] Gross, G.G.; Bolkart, K.H.; Zenk, M.H. Reduction of cinnamic acid to cinnamaldehyde and alcohol (1968), Biochem. Biophys. Res. Commun., 32, 173-178.
[Finnigan 2017] Finnigan, W.; Thomas, A.; Cromar, H.; Gough, B.; Snajdrova, R.; Adams, J.P.; Littlechild, J.A.; Harmer, N.J. Characterization of carboxylic acid reductases as enzymes in the toolbox for synthetic chemistry (2017), ChemCatChem, 9, 1005-1017 .
[Stolterfoht 2018] Stolterfoht, H.; Steinkellner, G.; Schwendenwein, D.; Pavkov-Keller, T.; Gruber, K.; Winkler, M. Identification of key residues for enzymatic carboxylate reduction (2018), Front. Microbiol., 9, 250 .
[BRENDA reference 763290] BRENDA reference 763290 
[Kramer 2019] Kramer, L.; Le, X.; Hankore, E.D.; Wilson, M.A.; Guo, J.; Niu, W. Engineering and characterization of hybrid carboxylic acid reductases (2019), J. Biotechnol., 304, 52-56 .
[Butler 2020] Butler, N.; Kunjapur, A.M. Carboxylic acid reductases in etabolic engineering (2020), J. Biotechnol., 307, 1-14 .